Organism: Dictyostelium discoideum
Source: Gene Ontology annotations (dictyBase)

Activated targets (2):
- pkbA (P54644), AKT family protein kinase: target of protein kinase activator activity, direct assay, during or as part of cellular response to cAMP, PMID 20075071; target of protein kinase activator activity, direct assay, PMID 20200230
- pkgB (P28178), SGK family protein kinase: target of protein kinase activator activity, direct assay, during or as part of cellular response to cAMP, PMID 20075071; target of protein kinase activator activity, direct assay, PMID 20200230

Protein: pdkA
Regulator gene: DDB_G0281471, PDK1 family protein kinase
